Organism: Shewanella oneidensis MR-1
Source: RegPrecise 3
Regulator type: Transcription factor
Regulation mode: repressor
Size: 1 genes in 1 operons
Method: comparative genomics reconstruction; positions are relative to the first gene's start codon

Regulated operons:
Operon SO1756
  Site: ACTGACATGATGCTGTCAGT at -104 (score 6.8)
  SO1756 (SO_1756): Glyoxalase family protein

Regulon: SO1758 regulon
Regulator family: [Other]
Regulator locus tag: SO1758
Regulog: SO1758 - Shewanellaceae
